Avilamycin biosynthetic gene cluster (DoBISCUIT) (part 3 of 3)

Organism: Streptomyces viridochromogenes; strain Tü57

- aviB2 (Avil_00380, AF333038 36954-37916, +): putative 2-oxo acid dehydrogenase E1 component beta subunit. eurekanate acetyl group; 3.3 modification reduction
  note: AviB2
  PMID 11410376: Biosynthesis of the orthosomycin antibiotic avilamycin A: deductions from the molecular analysis of the avi biosynthetic gene cluster of Streptomyces viridochromogenes Tu57 and production of new antibiotics. (Chem Biol. , 2001) PMID 15640214: Genes involved in formation and attachment of a two-carbon chain as a component of eurekanate, a branched-chain sugar moiety of avilamycin A. (Appl Environ Microbiol. , 2005) Curator's comment: [PMID:11410376] Avilamycin生合成遺伝子クラスターの報告。 AviB2: Pyruvate dehydrogenase (beta chain) from C. magnum [Proposed function:Modification] AviB1とAviB2でvarious 2-oxo-acid dehydrogenase complexesを形成していると推測。 [PMID:15640214] AviB1,AviB2,AviO1,AviO2,AviO3の機能解析の報告。 各欠損株を作製し、NMRにて構造解析を行っている。 AviB1,AviB2は相同性や保存配列から、pyruvate dehydrogenaseのheterotetrameric E1 (alpha2beta2) complexであるとしている。 aviB1 mutantで検出したavilamycin誘導体はeurekanateのC-4 positionでacetyl groupを欠いていた。 AviB1,AviB2はpyruvate をacetyl carbanionへ変換する反応を担うタンパクをエンコードすると示した。 Related Reference ACC Q46143 PmId PMID 8206840: ( , ) Curator's comment: Clostridium magnum TPP-dependent acetoin dehydrogenase beta-subunit_acoB acoA+acoB plasmidをE.coliへ導入。 acetoin dehydrogenase 活性を示した。
- aviGT3 (Avil_00390, AF333038 37955-38971, +): putative glycosyltransferase. 2.3 modification addition of sugar moiety
  note: AviGT3
  PMID 11410376: Biosynthesis of the orthosomycin antibiotic avilamycin A: deductions from the molecular analysis of the avi biosynthetic gene cluster of Streptomyces viridochromogenes Tu57 and production of new antibiotics. (Chem Biol. , 2001) Curator's comment: avilamycin A生合成遺伝子クラスターの報告。 AviGT3: Putative rhamnosyltransferase from Pyrococcus abyssi [Proposed function:Biosynthesis of the heptasaccharide chain] このORFについて機能解析はされていない。 Related Reference ACC Q9RN50 PmId Curator's comment: Mycobacterium smegmatis DTDP-Rha:a-D-GlcNAc-diphosphoryl polyprenol, a-3-L-rhamnosyl transferase_wbbL wbbLは大腸菌ではO-antigen生合成に関与するが、 Mycobacteriumではpeptidoglycanへのcell wall polymer mycolyl-arabinogalactanのattachment(mycolyl-arabinogalactan--linker--peptidoglycan のlinker部分)に関与する。E.coliのO-antigen negative mutant(wbbL不活性)を相補することを確認。 Family/Domain FD IPR001173 Curator's comment: [IPR001173] Glycosyl transferase, family 2 (Domain)
- aviGT4 (Avil_00400, AF333038 38971-39999, +): glycosyltransferase. eurekanate; 2.3 modification addition of sugar moiety
  note: AviGT4
  PMID 11410376: Biosynthesis of the orthosomycin antibiotic avilamycin A: deductions from the molecular analysis of the avi biosynthetic gene cluster of Streptomyces viridochromogenes Tu57 and production of new antibiotics. (Chem Biol. , 2001) PMID 16242656: Genes encoding enzymes responsible for biosynthesis of L-lyxose and attachment of eurekanate during avilamycin biosynthesis. (Chem Biol. , 2005) PMID 17113996: Insights into the synthesis of lipopolysaccharide and antibiotics through the structures of two retaining glycosyltransferases from family GT4. (Chem Biol. , 2006) Curator's comment: [PMID:11410376] Avilamycin生合成遺伝子クラスターの報告。 AviGT4:Putative mannosyltransferase (WbaZ-2) from A. fulgidus [Proposed function:Biosynthesis of the heptasaccharide chain] このORFについて機能解析はされていない。 [PMID:16242656] AviGT4の機能解析の報告。 AviGT4 の不活性化株はterminal eurekanate residueが欠損した新規avilamycin誘導体を合成し、AviGT4はL-lyxose moietyへのeurekanate residueのtransferに関与すると示した。しかし、AviGT4がsimple glycosidic bondを形成するのかあるいはorthoesterの全体の形成を触媒するのかはわかっていない。 また、AviGT4の不活性化実験からdisaccharide L-lyxose-eurekanateがavilamycin Aのスターター分子ではないことを示し、avilamycin Aの生合成は1→1 linked disaccharide D-mannopyranosyl-L-lyxoseの形成により始まると推測している。 [PMID:17113996] Glycosyltransferases Family GT4の結晶構造解析の報告。
- aviO2 (Avil_00410, AF333038 40799-40047, -): putative eurekanate biosynthesis protein. eurekanate acetyl group; 2.3 modification addition of sugar moiety
  PMID 11410376: Biosynthesis of the orthosomycin antibiotic avilamycin A: deductions from the molecular analysis of the avi biosynthetic gene cluster of Streptomyces viridochromogenes Tu57 and production of new antibiotics. (Chem Biol. , 2001) Curator's comment: [PMID:11410376] avilamycin A生合成遺伝子クラスターの報告。 AviO2:L-proline 4-hydroxylase from Dactylosporangium sp. [Proposed function:C-O-C formation] AviO1,AviO2,AviO3は、avilamycin AのO-CH2-O group(residue H)とorthoester linkasesの形成に関与すると推測。このORFの機能解析はされていない。 [PMID:15640214(2005)] AviB1,AviB2,AviO1,AviO2,AviO3の機能解析の報告。 各欠損株を作製し、NMRにて構造解析を行っている。 aviO2欠損株はeurekanate moietyのC4位がアセチル化されていないavilamycin誘導体を検出した。また、HSQC法の結果とあわせてAviO2はsugar moietyにacetyl carbanionを付着すると予測した。 しかし、AviO2がAviB1/B2によって縮合ステップを触媒することを開始するための4-OH基の酸化に関与している可能性を排除できていない。 aviB1とAviO2のmutantは両方ともC4位でketo基ではなくOH基を持つが、機構的観点からcarbanionの付着には4-keto基が必要。そこで、4-keto誘導体はこれまで認識されていない、おそらく非特異的なケトレダクターゼによって縮合stepのあと還元されると推測している。
- aviP (Avil_00420, AF333038 41022-41720, +): hypothetical protein. 5.4 hypothetical protein
  PMID 11410376: Biosynthesis of the orthosomycin antibiotic avilamycin A: deductions from the molecular analysis of the avi biosynthetic gene cluster of Streptomyces viridochromogenes Tu57 and production of new antibiotics. (Chem Biol. , 2001) Curator's comment: avilamycin A生合成遺伝子クラスターの報告。 AviP: p-nitrophenyl phosphatase from Halobacterium sp. NRC-1 [Proposed function:Sugar biosynthesis (L-lyxose)] 相同性からAviP1はD-lyxose生合成に関与するdephosphataseであるかもしれないと推測しているが、homologyは低い。
- aviQ3 (Avil_00430, AF333038 41717-42649, +): putative NAD-dependent epimerase/dehydratase family protein. 2.3 modification addition of sugar moiety
  PMID 11410376: Biosynthesis of the orthosomycin antibiotic avilamycin A: deductions from the molecular analysis of the avi biosynthetic gene cluster of Streptomyces viridochromogenes Tu57 and production of new antibiotics. (Chem Biol. , 2001) Curator's comment: avilamycin A生合成遺伝子クラスターの報告。 AviQ3: SpcI from S. favopersicus [Proposed function:Sugar biosynthesis] このORFについて機能解析はされていない。 AviQ1, AviQ2 or AviQ3がepimerization stepsに関与すると推定している。これらの遺伝子が機能する可能性のあるstepとして、4-O-methyl-D-fucose moiety生合成、2-O-isobutyryl-L-lyxose moiety生合成、methyleurekanate moiety生合成が挙げられている。しかし、AviQ1, AviQ2, and AviQ3については正確な機能を予測することは難しいと記述している。 Family/Domain FD IPR001509 Curator's comment: [IPR001509] NAD-dependent epimerase/dehydratase (Domain) Family: Epimerase (PF01370) NAD dependent epimerase/dehydratase family
- aviH (Avil_00440, AF333038 44218-42761, -): halogenase. dichloroisoeverninic acid; 3.4 other modification
  PMID 11410376: Biosynthesis of the orthosomycin antibiotic avilamycin A: deductions from the molecular analysis of the avi biosynthetic gene cluster of Streptomyces viridochromogenes Tu57 and production of new antibiotics. (Chem Biol. , 2001) Curator's comment: avilamycin A生合成遺伝子クラスターの報告。 AviH: PltA from P.fluorescens Pf-5 [Proposed function:Modification (halogenation)] orsellinic acidからdichloroisoeverninic acid unitを合成する修飾に関与すると推測している。 aviG4 knock out mutant、aviG4-aviH knock out double mutantを作製。検出された化合物の構造から、AviG4はmethyltransferase、AviHはhalogenaseであることが示された。
- aviX13 (Avil_00450, AF333038 44731-45273, +): hypothetical protein. 5.4 hypothetical protein
  PMID 11410376: Biosynthesis of the orthosomycin antibiotic avilamycin A: deductions from the molecular analysis of the avi biosynthetic gene cluster of Streptomyces viridochromogenes Tu57 and production of new antibiotics. (Chem Biol. , 2001) Curator's comment: avilamycin A生合成遺伝子クラスターの報告。 AviX13:- [Proposed function:Unknown]
- aviG4 (Avil_00460, AF333038 45278-46327, +): O-methyltransferase. dichloroisoeverninic acid; 3.2 modification methylation; EC 2.1.1.-
  PMID 11410376: Biosynthesis of the orthosomycin antibiotic avilamycin A: deductions from the molecular analysis of the avi biosynthetic gene cluster of Streptomyces viridochromogenes Tu57 and production of new antibiotics. (Chem Biol. , 2001) Curator's comment: avilamycin A生合成遺伝子クラスターの報告。 AviG4:O-Demethylpuromycin O-methyltransferase from S. alboniger [Proposed function:Modification (methylation)] aviG4 knock out mutant、aviG4-aviH knock out double mutantを作製。検出された化合物の構造と、AviG4はO-demethylpuromycin methyltransferaseによく似ていることから、orsellinic acid moietyのmethylationに関与すると考察している。 Related Reference ACC Q8KND2 NITE Calm_00650 PmId PMID 18561189: Structural characterization of CalO2: a putative orsellinic acid P450 oxidase in the calicheamicin biosynthetic pathway. (Proteins. , 2009) Curator's comment: Micromonospora echinospora CalO6_calO6 CalO1の機能解析論文。この本文中に、CalO6はin vitroでN-acetyl cysteaminyl orsellinic acid (SNAc-orsellinic acid)のC2 OH基を効率的にメチル化する(S. Singh & J. S. Thorson, unpublished work)、との記述がある。
- aviE3 gmd (Avil_00475, AF333038 46609-47556, +): putative GDP-mannose 4,6-dehydratase putative GDP-D-mannose dehydratase. 2.3 modification addition of sugar moiety; EC 4.2.1.47
  PMID 11410376: Biosynthesis of the orthosomycin antibiotic avilamycin A: deductions from the molecular analysis of the avi biosynthetic gene cluster of Streptomyces viridochromogenes Tu57 and production of new antibiotics. (Chem Biol. , 2001) Curator's comment: avilamycin A生合成遺伝子クラスターの報告。 AviE3: dGDP-mannose-4,6-dehydratase from S. noursei ATCC 11455 [Proposed function:Sugar biosynthesis (4-O-methyl-D-fucose)] AviE3はGDP-D-fucose biosynthesisの最初の中間体としてGDP-mannose→GDP-4-keto-6-deoxy-D-mannoseの反応に関与するかもしれないと推定している。このORFの機能解析はされていない。 Related Reference ACC Q9L4X4 NITE Nysta_00040 PmId PMID 17905880: Analysis of the mycosamine biosynthesis and attachment genes in the nystatin biosynthetic gene cluster of Streptomyces noursei ATCC 11455. (Appl Environ Microbiol. , 2007) Curator's comment: Streptomyces noursei NysDIII_nysDIII Nystatinのmycosamine moiety生合成遺伝子 NysDIII がGDP-mannose→GDP-4-keto-6-deoxy-D-mannoseへ変換することを反応産物のHPLCで確認している。
- aviS (Avil_00480, AF333038 47550-48956, +): putative NDP-hexose 2,3-dehydratase. D-olivose 2-deoxy-D-evalose; 2.3 modification addition of sugar moiety
  PMID 11410376: Biosynthesis of the orthosomycin antibiotic avilamycin A: deductions from the molecular analysis of the avi biosynthetic gene cluster of Streptomyces viridochromogenes Tu57 and production of new antibiotics. (Chem Biol. , 2001) Curator's comment: avilamycin A生合成遺伝子クラスターの報告。 AviS: Putative 2,3-dehydratase from S. argillaceus [function:Sugar biosynthesis (D-olivose, 2-deoxy-D-evalose)] AviSは、さまざまなNDP-hexose 2,3-dehydratasesと相同性を示す。 AviS,AviT,AviZ3はNDP-4-keto-6-deoxy-D-glucose→NDP-D-olivoseの反応に関与すると推測している。 また、この反応の中間体NDP-4-keto-2,6-dideoxy-D-glucoseがD-olivoseのC3位がメチル化されている2-Deoxy-D-evalose生合成経路への分岐点であると予測している。 このORFの機能解析はされていない。 Related Reference ACC Q9ZA32 NITE Grana_00210 PmId PMID 9831526: The granaticin biosynthetic gene cluster of Streptomyces violaceoruber Tu22: sequence analysis and expression in a heterologous host. (Chem Biol. , 1998) Curator's comment: Streptomyces violaceoruber Putative dTDP-4-keto-6-deoxyglucose-3,5-epimerase gra-orf27 [PMID: 9831526] entire granaticin gene cluster(gra cluster)の報告。 ORF27: dTDP-4-keto-6-deoxyglucose-2,3-dehydratase 配列解析のみ。 -- [Pubmed 登録なし] Mechanism of the 2-Deoxygenation Step in the Biosynthesis of the Deoxyhexose Moieties of the Antibiotics Granaticin and Oleandomycin. J. Am. Chem. Soc. 1999/abst gra-orf27 or Tu99-orf10 + dTDP-4-keto-6-deoxyglucose → dTDP + maltol 明らかに酵素反応は不安定な化合物を産生しており、たぶんdTDP-3,4-diketo-2,6-dideoxyglucoseまたはその2,3-enolで、dTDPの容易な除去を起こす。 Gra-orf26 + dTDP-4-keto-6-deoxyglucose + NAD(P)H → 反応なし Gra-orf2
- aviT (Avil_00490, AF333038 48961-49971, +): putative NDP-hexose C-3 ketoreductase. D-olivose 2-deoxy-D-evalose; 2.3 modification addition of sugar moiety
  PMID 11410376: Biosynthesis of the orthosomycin antibiotic avilamycin A: deductions from the molecular analysis of the avi biosynthetic gene cluster of Streptomyces viridochromogenes Tu57 and production of new antibiotics. (Chem Biol. , 2001) Curator's comment: avilamycin A生合成遺伝子クラスターの報告。 AviT:Putative 3-ketoreductase from S. argillaceus [function:Sugar biosynthesis (D-olivose, 2-deoxy-D-evalose)] AviS,AviT,AviZ3はNDP-4-keto-6-deoxy-D-glucose→NDP-D-olivoseの反応に関与すると推測している。また、この反応の中間体NDP-4-keto-2,6-dideoxy-D-glucoseがD-olivoseのC3位がメチル化されている2-Deoxy-D-evalose生合成経路への分岐点であると予測している。 このORFの機能解析はされていない。 Related Reference ACC Q194Q3 NITE Mith_00220 PmId PMID 11254130: The mtmVUC genes of the mithramycin gene cluster in Streptomyces argillaceus are involved in the biosynthesis of the sugar moieties. (Mol Gen Genet. , 2001) Curator's comment: Streptomyces argillaceus D-oliose 4-ketoreductase_mtmU Streptornyces argillaceus ATCC 12956 cosmid clone cosAR3から3852bpのDNA領域をシークエンスしたところ、mtmV, mtmU, mtmCの3ORFsが見つかった。 mtmU (987nt, 328aa, Mr34891)は、配列解析から3-reductaseをコードすると考えられた。これを検証するために作成されたmtmU(-) mutantは、糖鎖付加のない中間体premithramycinoneと、C-12a-Oでtrisaccharideの1st sugar D-olivoseのみを含むpremithramycin A1を蓄積。よってMtmUの機能はD-olivoseには影響しないが、trisaccharide 2nd sugar D-olioseの生合成をブロックする。D-olivoseとD-olioseの違いは4-keto基の立体配置だけなので、mtmUはD-oliose生合成に特異的に関与する4-ketoreductaseをコードすると想定された。 mtmU(-) mutantはermEpの調節下にあるmtmU(pLP2)で相補されるため、polar effectはない。また、pLP2はL-daunosamine生合成でC4 keto基還元を担うreductaseをコードするdnmVのmutantも相補した。 ACC 
- aviZ3 (Avil_00500, AF333038 49961-50938, +): putative NDP-hexose C-4 ketoreductase. D-olivose 2-deoxy-D-evalose; 2.3 modification addition of sugar moiety
  PMID 11410376: Biosynthesis of the orthosomycin antibiotic avilamycin A: deductions from the molecular analysis of the avi biosynthetic gene cluster of Streptomyces viridochromogenes Tu57 and production of new antibiotics. (Chem Biol. , 2001) Curator's comment: avilamycin A生合成遺伝子クラスターの報告。 AviZ3:Putative 4-ketoreductase (SnoG) from S. nogalater [function:Sugar biosynthesis (D-olivose, 2-deoxy-D-evalose)] AviS,AviT,AviZ3はNDP-4-keto-6-deoxy-D-glucose→NDP-D-olivoseの反応に関与すると推測している。このORFの機能解析はされていない。 Related Reference ACC O33708 NITE Adria_00200 PmId PMID 9209071: Cloning and characterization of the Streptomyces peucetius dnmZUV genes encoding three enzymes required for biosynthesis of the daunorubicin precursor thymidine diphospho-L-daunosamine. (J Bacteriol. , 1997) PMID 10631513: A two-plasmid system for the glycosylation of polyketide antibiotics: bioconversion of epsilon-rhodomycinone to rhodomycin D. (Chem Biol. , 1999) PMID 9447597: Production of the antitumor drug epirubicin (4'-epidoxorubicin) and its precursor by a genetically engineered strain of Streptomyces peucetius. (Nat Biotechnol. , 1998) Curator's comment: Streptomyces peucetius Thymidine diphospho-4-keto-2,3,6-trideoxyhexulose reductase_dnmV Daunorubicin生合成遺伝子 [PMID: 9209071] dTDP-L-daunosamineの生合成に必要なdnmZUV genesのクローニングと特徴づけ。 dnmV: 4-keto基の還元 dnmV不活化mutant産物解析と相補による回復から、daunosamine生合成に関与することは確認されている。dTDP-4-ketodeoxyhexulose ketoreductase機能の割り当ては配列解析に基づく。 --- [PMID: 10631513] 異種性ホストにおけるL-daunosamineの生合成と付着のための最少の
- aviZ2 (Avil_00510, AF333038 51298-51720, +): hypothetical protein. 5.4 hypothetical protein
  PMID 11410376: Biosynthesis of the orthosomycin antibiotic avilamycin A: deductions from the molecular analysis of the avi biosynthetic gene cluster of Streptomyces viridochromogenes Tu57 and production of new antibiotics. (Chem Biol. , 2001) Curator's comment: avilamycin A生合成遺伝子クラスターの報告。 AviZ2:Putative oxidoreductase from S.lividans [Proposed function:Sugar biosynthesis] AviG1によるメチル化と AviZ1あるいはAviZ2によるketoreductaseにより、C-3 positionがメチル化された2-deoxy-D-evalose moietyの生合成が完了すると推定している。さらに、GDP-D-fucoseへの変換はAviZ1 or AviZ2 (4-ketoreduction) and AviQ1, AviQ2 or AviQ3(2-epimerization)によって触媒されるかもしれないとも推測している。 このORFについて機能解析はされていない。
- aviX14 (Avil_00520, AF333038 52147-54519, +): hypothetical protein. 5.4 hypothetical protein
  PMID 11410376: Biosynthesis of the orthosomycin antibiotic avilamycin A: deductions from the molecular analysis of the avi biosynthetic gene cluster of Streptomyces viridochromogenes Tu57 and production of new antibiotics. (Chem Biol. , 2001) Curator's comment: avilamycin A生合成遺伝子クラスターの報告。 AviX14:Putative helicase from S. coelicolor A(3)2[Proposed function:Unknown] このORFの機能解析はされていない。 avi gene clusterの境界決定のための実験をしていないが、AviRb-AviZ2が生合成遺伝子だと記述している。
- aviX15 (Avil_00530, AF333038 55545-54718, -): putative DNA-binding protein. 5.1 general function
  PMID 11410376: Biosynthesis of the orthosomycin antibiotic avilamycin A: deductions from the molecular analysis of the avi biosynthetic gene cluster of Streptomyces viridochromogenes Tu57 and production of new antibiotics. (Chem Biol. , 2001) Curator's comment: avilamycin A生合成遺伝子クラスターの報告。 AviX15:Putative DNA-binding protein from S. coelicolor A(3)2 [Proposed function:Unknown] このORFの機能解析はされていない。 avi gene clusterの境界決定のための実験をしていないが、AviRb-AviZ2が生合成遺伝子だと記述している。 Related Reference ACC Q9FDT3 PmId Curator's comment: Streptomyces lividans_cpb1 Chitinase promoter binding protein 1 S. lividansでChitinase(ChiA)のプロモータに結合する因子を単離した論文。 Cpb1は、他の主要なregulatorsの機能を補助または修飾することにより、chitinase遺伝子発現において補助的因子として働くかもしれない。 Family/Domain FD IPR001387 Curator's comment: [IPR001387] Helix-turn-helix type 3 (Domain)
- aviX16 (Avil_00540, AF333038 56192-57757, +): putative S8 family peptidase. 5.1 general function

PKS Type: TypeI iterative
Starter Unit: acetyl-CoA
Chain Length: 4
Sugar Unit: 2,6-di-O-methyl-D-mannose, 2-O-isobutyryl-L-lyxose, 2-deoxy-D-evalose, 4-O-methyl-D-fucose, D-olivoses, eurekanate
Classification: Orthosomycin
Activity: Antibacterial
Composition: A: C61H88Cl2O32, Avilamycin

References
Cloning of an avilamycin biosynthetic gene cluster from Streptomyces viridochromogenes Tu57. Gaisser S, Trefzer A, Stockert S, Kirschning A, Bechthold A. J Bacteriol. 179 (1997) 6271-8, PMID 9335272
An ATP-binding cassette transporter and two rRNA methyltransferases are involved in resistance to avilamycin in the producer organism Streptomyces viridochromogenes Tu57. Weitnauer G, Gaisser S, Trefzer A, Stockert S, Westrich L, Quiros LM, Mendez C, Salas JA, Bechthold A. Antimicrob Agents Chemother. 45 (2001) 690-5, PMID 11181344
Biosynthesis of the orthosomycin antibiotic avilamycin A: deductions from the molecular analysis of the avi biosynthetic gene cluster of Streptomyces viridochromogenes Tu57 and production of new antibiotics. Weitnauer G, Muhlenweg A, Trefzer A, Hoffmeister D, Sussmuth RD, Jung G, Welzel K, Vente A, Girreser U, Bechthold A. Chem Biol. 8 (2001) 569-81, PMID 11410376
Analysis of a C-methyltransferase gene (aviG1) involved in avilamycin biosynthesis in Streptomyces viridochromogenes Tu57 and complementation of a Saccharopolyspora erythraea eryBIII mutant by aviG1. Weitnauer G, Gaisser S, Kellenberger L, Leadlay PF, Bechthold A. Microbiology. 148 (2002) 373-9, PMID 11832501
Crystal structure of the avilamycin resistance-conferring methyltransferase AviRa from Streptomyces viridochromogenes. Mosbacher TG, Bechthold A, Schulz GE. J Mol Biol. 329 (2003) 147-57, PMID 12742024
The avilamycin resistance determinants AviRa and AviRb methylate 23S rRNA at the guanosine 2535 base and the uridine 2479 ribose. Treede I, Jakobsen L, Kirpekar F, Vester B, Weitnauer G, Bechthold A, Douthwaite S. Mol Microbiol. 49 (2003) 309-18, PMID 12828631
Novel avilamycin derivatives with improved polarity generated by targeted gene disruption. Weitnauer G, Hauser G, Hofmann C, Linder U, Boll R, Pelz K, Glaser SJ, Bechthold A. Chem Biol. 11 (2004) 1403-11, PMID 15489167
Structure and function of the antibiotic resistance-mediating methyltransferase AviRb from Streptomyces viridochromogenes. Mosbacher TG, Bechthold A, Schulz GE. J Mol Biol. 345 (2005) 535-45, PMID 15581897
Genes involved in formation and attachment of a two-carbon chain as a component of eurekanate, a branched-chain sugar moiety of avilamycin A. Treede I, Hauser G, Muhlenweg A, Hofmann C, Schmidt M, Weitnauer G, Glaser S, Bechthold A. Appl Environ Microbiol. 71 (2005) 400-6, PMID 15640214
Genes encoding enzymes responsible for biosynthesis of L-lyxose and attachment of eurekanate during avilamycin biosynthesis. Hofmann C, Boll R, Heitmann B, Hauser G, Durr C, Frerich A, Weitnauer G, Glaser SJ, Bechthold A. Chem Biol. 12 (2005) 1137-43, PMID 16242656
The active conformation of avilamycin A is conferred by AviX12, a radical AdoMet enzyme. Boll R, Hofmann C, Heitmann B, Hauser G, Glaser S, Koslowski T, Friedrich T, Bechthold A. J Biol Chem. 281 (2006) 14756-63, PMID 16537546
Insights into the synthesis of lipopolysaccharide and antibiotics through the structures of two retaining glycosyltransferases from family GT4. Martinez-Fleites C, Proctor M, Roberts S, Bolam DN, Gilbert HJ, Davies GJ. Chem Biol. 13 (2006) 1143-52, PMID 17113996
Production of avilamycin A is regulated by AviC1 and AviC2, two transcriptional activators. Rebets Y, Boll R, Horbal L, Fedorenko V, Bechthold A. J Antibiot (Tokyo). 62 (2009) 461-4, PMID 19609289
Draft Genome Sequence of Streptomyces viridochromogenes Strain Tu57, Producer of Avilamycin. Gruning BA, Erxleben A, Hahnlein A, Gunther S. Genome Announc. 1 (2013), PMID 23788550